Curated chemical-gene interactions, Comparative Toxicogenomics Database
Organism: Homo sapiens

The compound results in increased secretion of protein:
- HMGB1, IL1B (PMID 23937860)

The compound results in increased expression of mRNA:
- IL1B, NLRP3 (PMID 23937860)

The compound results in increased activity of protein:
- CASP1 (PMID 23937860)

Interactions in context:
- [the compound results in increased abundance of Aluminum] which results in increased expression of CXCL8 mRNA (PMID 38605572)
- [the compound results in increased abundance of Aluminum] which results in increased phosphorylation of H2AX protein (PMID 38605572)
- [the compound results in increased abundance of Aluminum] which results in increased expression of ICAM1 mRNA (PMID 38605572)
- [the compound results in increased abundance of Aluminum] which results in decreased expression of IL1B mRNA (PMID 38605572)
- [the compound results in increased abundance of Aluminum] which results in decreased secretion of IL1B protein (PMID 38605572)
- [the compound results in increased abundance of Aluminum] which results in increased expression of IL6 mRNA (PMID 38605572)
- [the compound results in increased abundance of Aluminum] which results in increased secretion of TNF protein (PMID 38605572)

Effects on cell and tissue processes:
- the compound results in increased apoptotic process, in THP-1 Cells, Macrophages (PMID 34953976)
- the compound affects cellular calcium ion homeostasis, in THP-1 Cells, Macrophages (PMID 34953976)
- the compound results in decreased cellular metabolic process, in THP-1 Cells, Macrophages (PMID 34953976)
- the compound affects cellular sodium ion homeostasis, in THP-1 Cells, Macrophages (PMID 34953976)
- the compound results in increased lactate dehydrogenase activity, in THP-1 Cells, Macrophages, Extracellular Fluid (PMID 34953976)
- the compound results in increased positive regulation of cell death, in Peritoneum, Epithelial Cells, Cell Line (PMID 23937860)
- the compound results in increased positive regulation of NLRP3 inflammasome complex assembly, in Peritoneum, Epithelial Cells, Cell Line (PMID 23937860)
- [the compound results in increased abundance of Aluminum] which results in increased positive regulation of reactive oxygen species biosynthetic process, in THP-1 Cells, Human Umbilical Vein Endothelial Cells (PMID 38605572)
- the compound affects reactive oxygen species metabolic process, in THP-1 Cells, Macrophages (PMID 34953976)
- [the compound affects reactive oxygen species metabolic process] which results in increased abundance of Reactive Oxygen Species, in THP-1 Cells, Macrophages (PMID 34953976)

Compound: erionite (MeSH C083174)
